phospholipid remodeling (phosphatidylethanolamine)

Organism: Saccharomyces cerevisiae S288C
Source: YeastCyc 27.5

Identifier: PWY-7409
Pathway class: Phosphatidylethanolamine Biosynthesis
Linked pathways: 1-18:1-2-18:1-phosphatidylethanolamine -> phosphatidylethanolamine biosynthesis II; ethanolamine -> phosphatidylethanolamine biosynthesis II
Evidence: experimental
References: PMID 22345606, 14321173, 31173, 14413818, 16339082, 22090344, 19608739, 7871882, 16135509, 16267052, 20332534, 17652094, 17726007, 17996202, 8051052, 10231538, 10497163, 15588231, 16141200

Summary:
The homeostasis of glycerophospholipids constitutes an indispensable element for buildup, maintenance and component dynamics of cell membranes in all organisms. The many different phospholipid molecular species found in yeast basically vary in their composition of fatty acids esterified to the sn-1 and sn-2 position of a phosphorylated glycerol and a head group which can either be a choline, ethanolamine, L-serine, myo-inositol or the one phospholipid without a head group, i.e. phosphatidate (for example 1-18:1-2-18:1-phosphatidylethanolamine) [PMID 14321173, 22345606]. After the de novo synthesis of phospholipids in the Kennedy pathway (see triacylglycerol biosynthesis, phosphatidylcholine biosynthesis I) glycerophospholipids can be degraded (see triacylglycerol degradation) and remodeled (this pathway; see also phospholipid remodeling (phosphatidylcholine) and phospholipid remodeling (phosphatidate)). The latter has been proposed by William E.M. Lands [PMID 14413818] who describes in the eponymous 'Lands cycle' a de-acylation-re-acylation process of phospholipids typically characterized by saturated acyl chains at the sn-1 and unsaturated acyl chains at the sn-2 position [PMID 7871882].

This remodeling process starts with the de-acylation at the sn-2 position of phospholipids catalyzed by phospholipases (e.g. phospholipase A2) generating the corresponding lyso-phospholipids. The resulting lyso-phospholipids represent the substrates for acyl-CoA dependent lyso-phospholipid acyltransferases or phospholipid transacylases which can re-acylate the sn-2 position. Generally, the Lands cycle constitutes an exchange of fatty acids at the sn-2 position which is an substantial factor in the maintenance of the homeostasis of phospholipids [PMID 17010666]. This de- and re-acylation process translates into many physiological functions, for example increasing membrane fluidity through a higher percentage of unsaturated acyl chains, re-esterification of exogenous lyso-phospholipids [PMID 17726007], buffering excess toxic fatty acids [PMID 22090344, 19608739] and maintenance of the intrinsic membrane curvature necessary to preserve membrane integrity [PMID 16339082, 31173].

In the phosphatidylethanolamine remodeling pathway the de-acylation of 1-(oleoyl)-sn-glycero-3-phosphoethanolamine is catalyzed by the phospholipase A2 activity of the triacylglycerol lipase TGL4p [PMID 16135509, 16267052, 20332534] whereas the re-acylation of sn-glycero-3-phosphoethanolamine is carried out by the acyl-CoA dependent lyso-phosphatidylethanolamine acyltransferase (ALE1p) [PMID 17652094, 17726007, 17996202]. However, the remodeling of 1-(oleoyl)-sn-glycero-3-phosphoethanolamine can also be achieved by the enzymatic action of the phospholipases B, i.e PLB1p and PLB2p [PMID 8051052, 10231538, 10497163, 15588231] in cooperation with the glycerophosphocholine phosphodiesterase encoded by GDE1 [PMID 16141200] channeling ethanolamine into the Kennedy pathway of phosphatidylethanolamine biosynthesis (see phosphatidylethanolamine biosynthesis II) which in turn may resupply 1-(oleoyl)-sn-glycero-3-phosphoethanolamine or other molecular acyl phosphatidylethanolamine species to the remodeling pathway.

Reaction steps:
1. 1-(oleoyl)-sn-glycero-3-phosphoethanolamine + oleoyl-CoA <=> coenzyme A + 1-18:1-2-18:1-phosphatidylethanolamine (EC 2.3.1.23; RXN-15036)
   enzyme: lysophosphatidylcholine acyltransferase, encoded by TAZ1 (YPR140W)
   enzyme: acyl-CoA:lyso-phosphatidylethanolamine acyltransferase, encoded by ALE1 (YOR175C); inhibited by Zn2+; Km oleoyl-CoA 10 µM; evidence: experimental, PMID 17652094, 17726007, 17996202. Note: lyso-phosphatidylethanolamine as co-substrate   Km 16:1 palmitoleoyl-CoA 17 uM Vmax 44 nmol/min/mg  Km 16:0 palmitoyl-CoA 0.9 uM Vmax 3.7 nmol/min/mg  Km 14:0 myristoyl-CoA 0.4 uM Vmax 1.2 nmol/min/mg
   enzyme: oleoyl-CoA:lysophosphatidylethanolamine acyltransferase, encoded by TGL3 (YMR313C); inhibited by Zn2+, Cu2+; Km oleoyl-CoA 18 µM, 1-(oleoyl)-sn-glycero-3-phosphoethanolamine 19 µM; evidence: experimental, PMID 10515935, 12682047, 20016004, 23673660
   follows step 3
2. 1-(oleoyl)-sn-glycero-3-phosphoethanolamine + H2O => sn-glycero-3-phosphoethanolamine + oleate + H+ (EC 3.1.1.5; RXN-15035)
   enzyme: lysophospholipase, encoded by PLB3 (YOL011W), NTE1 (YML059C)
   enzyme: lyso-phosphatidylethanolaminelipase, encoded by PLB2 (YMR006C); inhibited by Mg2+, Fe3+, Al3+; evidence: experimental, PMID 10231538, 10497163, 15588231
   enzyme: lyso-phosphatidylethanolaminelipase, encoded by PLB1 (YMR008C); activated by Triton X-100, melittin, dodecyl sulfate; inhibited by Al3+, Mg2+, Fe3+, Ca2+; evidence: experimental, PMID 8051052, 10231538, 10497163, 15588231
   follows step 3
3. 1-18:1-2-18:1-phosphatidylethanolamine + H2O => 1-(oleoyl)-sn-glycero-3-phosphoethanolamine + oleate + H+ (EC 3.1.1.4; RXN-15067)
   enzyme: phospholipase A2, encoded by TGL4 (YKR089C); evidence: experimental, PMID 16135509, 16267052, 19150427, 20332534
   follows step 1
4. sn-glycero-3-phosphoethanolamine + H2O => sn-glycerol 3-phosphate + ethanolamine + H+ (EC 3.1.4.46, 3.1.4.2; RXN-14160)
   enzyme: glycerophosphodiester phosphodiesterase, encoded by GDE1 (YPL110C); evidence: experimental, PMID 16141200
   follows step 2

Genes (9): TAZ1, ALE1, TGL3, PLB3, NTE1, PLB2, PLB1, TGL4, GDE1
